Fatty acid elongation in Yarrowia lipolytica CLIB122
Subsystem of OptFlux repository model iYali4, a genome-scale metabolic model of Yarrowia lipolytica CLIB122. It holds 34 reactions and 6 genes.

1. fatty-acid--CoA ligase (decanoate), EC 6.2.1.3
   coenzyme A_C21H36N7O16P3S + ATP_C10H16N5O13P3 + decanoate_C10H20O2 <-> decanoyl-CoA_C31H54N7O17P3S + AMP_C10H14N5O7P + diphosphate_H4O7P2  (peroxisome)
   Genes: YALI0E16016g

2. fatty-acid--CoA ligase (dodecanoate), EC 6.2.1.3
   coenzyme A_C21H36N7O16P3S + ATP_C10H16N5O13P3 + laurate_C12H24O2 <-> lauroyl-CoA_C33H58N7O17P3S + AMP_C10H14N5O7P + diphosphate_H4O7P2  (peroxisome)
   Genes: YALI0E16016g

3. fatty-acid--CoA ligase (hexadecanoate), EC 6.2.1.3
   coenzyme A_C21H36N7O16P3S + ATP_C10H16N5O13P3 + palmitate_C16H32O2 <-> palmitoyl-CoA_C37H66N7O17P3S + AMP_C10H14N5O7P + diphosphate_H4O7P2  (peroxisome)
   Genes: YALI0E16016g

4. fatty-acid--CoA ligase (octanoate), EC 6.2.1.3
   coenzyme A_C21H36N7O16P3S + ATP_C10H16N5O13P3 + octanoate_C8H16O2 <-> octanoyl-CoA_C29H50N7O17P3S + AMP_C10H14N5O7P + diphosphate_H4O7P2  (peroxisome)
   Genes: YALI0E16016g

5. fatty-acid--CoA ligase (tetradecanoate), EC 6.2.1.3
   coenzyme A_C21H36N7O16P3S + ATP_C10H16N5O13P3 + myristate_C14H28O2 <-> myristoyl-CoA_C35H62N7O17P3S + AMP_C10H14N5O7P + diphosphate_H4O7P2  (peroxisome)
   Genes: YALI0E16016g

6. elongase I (3-oxotetradecanoyl-CoA), EC 2.3.1.199
   H+_p+1 + lauroyl-CoA_C33H58N7O17P3S + malonyl-CoA_C24H38N7O19P3S -> coenzyme A_C21H36N7O16P3S + carbon dioxide_CO2 + 3-oxotetradecanoyl-CoA_C35H60N7O18P3S  (endoplasmic reticulum membrane)
   Genes: YALI0B20196g

7. B-ketoacyl-CoA reductase ((S)-3-hydroxytetradecanoyl-CoA), EC 1.1.1.330
   H+_p+1 + 3-oxotetradecanoyl-CoA_C35H60N7O18P3S + NADPH_C21H30N7O17P3 -> NADP(+)_C21H28N7O17P3 + (S)-3-hydroxytetradecanoyl-CoA_C35H62N7O18P3S  (endoplasmic reticulum membrane)
   Genes: YALI0A06787g

8. B-hydroxyacyl-CoA dehydratase (trans-tetradec-2-enoyl-CoA), EC 4.2.1.74
   (S)-3-hydroxytetradecanoyl-CoA_C35H62N7O18P3S <-> H2O_H2O + trans-tetradec-2-enoyl-CoA_C35H56N7O17P3S  (endoplasmic reticulum membrane)
   Genes: YALI0F11935g

9. B-hydroxyacyl-CoA dehydratase (trans-hexadec-2-enoyl-CoA), EC 4.2.1.74
   (S)-3-hydroxypalmitoyl-CoA_C37H66N7O18P3S <-> H2O_H2O + trans-hexadec-2-enoyl-CoA  (endoplasmic reticulum membrane)
   Genes: YALI0F11935g

10. B-hydroxyacyl-CoA dehydratase (trans-octadec-2-enoyl-CoA), EC 4.2.1.74
   3-hydroxyoctadecanoyl-CoA_C39H70N7O18P3S <-> H2O_H2O + trans-octadec-2-enoyl-CoA_C39H68N7O17P3S  (endoplasmic reticulum membrane)
   Genes: YALI0F11935g

11. B-hydroxyacyl-CoA dehydratase (trans-icos-2-enoyl-CoA), EC 4.2.1.74
   3-hydroxyicosanoyl-CoA_C41H74N7O18P3S <-> H2O_H2O + trans-icos-2-enoyl-CoA  (endoplasmic reticulum membrane)
   Genes: YALI0F11935g

12. B-hydroxyacyl-CoA dehydratase (trans-docos-2-enoyl-CoA), EC 4.2.1.74
   3-hydroxydocosanoyl-CoA_C43H78N7O18P3S <-> H2O_H2O + trans-docos-2-enoyl-CoA  (endoplasmic reticulum membrane)
   Genes: YALI0F11935g

13. B-hydroxyacyl-CoA dehydratase (trans-tetracos-2-enoyl-CoA), EC 4.2.1.74
   3-hydroxytetracosanoyl-CoA_C45H82N7O18P3S <-> H2O_H2O + trans-tetracos-2-enoyl-CoA  (endoplasmic reticulum membrane)
   Genes: YALI0F11935g

14. B-hydroxyacyl-CoA dehydratase (trans-hexacos-2-enoyl-CoA), EC 4.2.1.74
   (S)-3-hydroxyhexacosanoyl-CoA_C47H86N7O18P3S <-> H2O_H2O + trans-hexacos-2-enoyl-CoA_C47H84N7O17P3S  (endoplasmic reticulum membrane)
   Genes: YALI0F11935g

15. trans-2-enoyl-CoA reductase (n-C26:0CoA), EC 1.3.1.93
   H+_p+1 + NADPH_C21H30N7O17P3 + trans-hexacos-2-enoyl-CoA_C47H84N7O17P3S -> NADP(+)_C21H28N7O17P3 + hexacosanoyl-CoA_C47H86N7O17P3S  (endoplasmic reticulum membrane)
   Genes: YALI0A04983g

16. trans-2-enoyl-CoA reductase (n-C24:0CoA), EC 1.3.1.93
   H+_p+1 + NADPH_C21H30N7O17P3 + trans-tetracos-2-enoyl-CoA -> tetracosanoyl-CoA_C45H82N7O17P3S + NADP(+)_C21H28N7O17P3  (endoplasmic reticulum membrane)
   Genes: YALI0A04983g

17. elongase III (3-oxohexacosanoyl-CoA), EC 2.3.1.199
   H+_p+1 + malonyl-CoA_C24H38N7O19P3S + tetracosanoyl-CoA_C45H82N7O17P3S -> coenzyme A_C21H36N7O16P3S + carbon dioxide_CO2 + 3-oxohexacosanoyl-CoA_C47H84N7O18P3S  (endoplasmic reticulum membrane)
   Genes: YALI0B20196g

18. B-ketoacyl-CoA reductase ((S)-3-hydroxyhexacosanoyl-CoA), EC 1.1.1.330
   H+_p+1 + 3-oxohexacosanoyl-CoA_C47H84N7O18P3S + NADPH_C21H30N7O17P3 -> NADP(+)_C21H28N7O17P3 + (S)-3-hydroxyhexacosanoyl-CoA_C47H86N7O18P3S  (endoplasmic reticulum membrane)
   Genes: YALI0A06787g

19. trans-2-enoyl-CoA reductase (n-C22:0CoA), EC 1.3.1.93
   H+_p+1 + NADPH_C21H30N7O17P3 + trans-docos-2-enoyl-CoA -> docosanoyl-CoA_C43H78N7O17P3S + NADP(+)_C21H28N7O17P3  (endoplasmic reticulum membrane)
   Genes: YALI0A04983g

20. elongase II or III (3-oxotetracosanoyl-CoA), EC 2.3.1.199
   H+_p+1 + malonyl-CoA_C24H38N7O19P3S + docosanoyl-CoA_C43H78N7O17P3S -> coenzyme A_C21H36N7O16P3S + carbon dioxide_CO2 + 3-oxotetracosanoyl-CoA_C45H80N7O18P3S  (endoplasmic reticulum membrane)
   Genes: YALI0B20196g

21. B-ketoacyl-CoA reductase (3-hydroxytetracosanoyl-CoA), EC 1.1.1.330
   H+_p+1 + 3-oxotetracosanoyl-CoA_C45H80N7O18P3S + NADPH_C21H30N7O17P3 -> NADP(+)_C21H28N7O17P3 + 3-hydroxytetracosanoyl-CoA_C45H82N7O18P3S  (endoplasmic reticulum membrane)
   Genes: YALI0A06787g

22. trans-2-enoyl-CoA reductase (n-C20:0CoA), EC 1.3.1.93
   H+_p+1 + NADPH_C21H30N7O17P3 + trans-icos-2-enoyl-CoA -> icosanoyl-CoA + NADP(+)_C21H28N7O17P3  (endoplasmic reticulum membrane)
   Genes: YALI0A04983g

23. elongase II or III (3-oxodocosanoyl-CoA), EC 2.3.1.199
   H+_p+1 + malonyl-CoA_C24H38N7O19P3S + icosanoyl-CoA -> coenzyme A_C21H36N7O16P3S + carbon dioxide_CO2 + 3-oxodocosanoyl-CoA_C43H76N7O18P3S  (endoplasmic reticulum membrane)
   Genes: YALI0B20196g

24. B-ketoacyl-CoA reductase (3-hydroxydocosanoyl-CoA), EC 1.1.1.330
   H+_p+1 + 3-oxodocosanoyl-CoA_C43H76N7O18P3S + NADPH_C21H30N7O17P3 -> NADP(+)_C21H28N7O17P3 + 3-hydroxydocosanoyl-CoA_C43H78N7O18P3S  (endoplasmic reticulum membrane)
   Genes: YALI0A06787g

25. trans-2-enoyl-CoA reductase (n-C18:0CoA), EC 1.3.1.93
   H+_p+1 + NADPH_C21H30N7O17P3 + trans-octadec-2-enoyl-CoA_C39H68N7O17P3S -> stearoyl-CoA_C39H70N7O17P3S + NADP(+)_C21H28N7O17P3  (endoplasmic reticulum membrane)
   Genes: YALI0A04983g

26. elongase II or III (3-oxoicosanoyl-CoA), EC 2.3.1.199
   H+_p+1 + malonyl-CoA_C24H38N7O19P3S + stearoyl-CoA_C39H70N7O17P3S -> coenzyme A_C21H36N7O16P3S + carbon dioxide_CO2 + 3-oxoicosanoyl-CoA_C41H72N7O18P3S  (endoplasmic reticulum membrane)
   Genes: YALI0B20196g

27. B-ketoacyl-CoA reductase (3-hydroxyicosanoyl-CoA), EC 1.1.1.330
   H+_p+1 + 3-oxoicosanoyl-CoA_C41H72N7O18P3S + NADPH_C21H30N7O17P3 -> NADP(+)_C21H28N7O17P3 + 3-hydroxyicosanoyl-CoA_C41H74N7O18P3S  (endoplasmic reticulum membrane)
   Genes: YALI0A06787g

28. trans-2-enoyl-CoA reductase (n-C16:0CoA), EC 1.3.1.93
   H+_p+1 + NADPH_C21H30N7O17P3 + trans-hexadec-2-enoyl-CoA -> palmitoyl-CoA_C37H66N7O17P3S + NADP(+)_C21H28N7O17P3  (endoplasmic reticulum membrane)
   Genes: YALI0A04983g

29. elongase II (3-oxooctadecanoyl-CoA), EC 2.3.1.199
   H+_p+1 + malonyl-CoA_C24H38N7O19P3S + palmitoyl-CoA_C37H66N7O17P3S -> coenzyme A_C21H36N7O16P3S + carbon dioxide_CO2 + 3-oxooctadecanoyl-CoA_C39H68N7O18P3S  (endoplasmic reticulum membrane)
   Genes: YALI0B20196g

30. B-ketoacyl-CoA reductase (3-hydroxyoctadecanoyl-CoA), EC 1.1.1.330
   H+_p+1 + 3-oxooctadecanoyl-CoA_C39H68N7O18P3S + NADPH_C21H30N7O17P3 -> NADP(+)_C21H28N7O17P3 + 3-hydroxyoctadecanoyl-CoA_C39H70N7O18P3S  (endoplasmic reticulum membrane)
   Genes: YALI0A06787g

31. trans-2-enoyl-CoA reductase (n-C14:0CoA), EC 1.3.1.93
   H+_p+1 + NADPH_C21H30N7O17P3 + trans-tetradec-2-enoyl-CoA_C35H56N7O17P3S -> myristoyl-CoA_C35H62N7O17P3S + NADP(+)_C21H28N7O17P3  (endoplasmic reticulum membrane)
   Genes: YALI0A04983g

32. elongase I (3-oxopalmitoyl-CoA), EC 2.3.1.199
   H+_p+1 + malonyl-CoA_C24H38N7O19P3S + myristoyl-CoA_C35H62N7O17P3S -> coenzyme A_C21H36N7O16P3S + carbon dioxide_CO2 + 3-oxopalmitoyl-CoA_C37H60N7O18P3S  (endoplasmic reticulum membrane)
   Genes: YALI0B20196g

33. B-ketoacyl-CoA reductase ((S)-3-hydroxypalmitoyl-CoA), EC 1.1.1.330
   H+_p+1 + 3-oxopalmitoyl-CoA_C37H60N7O18P3S + NADPH_C21H30N7O17P3 -> NADP(+)_C21H28N7O17P3 + (S)-3-hydroxypalmitoyl-CoA_C37H66N7O18P3S  (endoplasmic reticulum membrane)
   Genes: YALI0A06787g

34. oleoyl-CoA desaturase (n-C18:1CoA - n-C18:2CoA), ER membrane, EC 1.14.19.1
   oleoyl-CoA_C39H68N7O17P3S + H+_p+1 + oxygen_O2 + NADH_C21H29N7O14P2 -> 2 H2O_H2O + NAD_C21H27N7O14P2 + linoleoyl-CoA_C39H66N7O17P3S  (endoplasmic reticulum membrane)
   Genes: YALI0C05951g

Genes: YALI0E16016g, YALI0B20196g, YALI0A06787g, YALI0F11935g, YALI0A04983g, YALI0C05951g